increase, placental insufficiency leads to increase, Preeclampsia
Key event relationship 2409, AOP-Wiki
Upstream event: increase, placental insufficiency
Downstream event: increase, Preeclampsia

Part of:
- AhR activation leading to preeclampsia (AOP 151)